General overview of TLR4 signaling in humans
Gram-Negative Marine Bacteria: Structural Features of Lipopolysaccharides and Their Relevance for Economically Important Diseases. Muhammad Ayaz Anwar, et al. Mar Drugs. 2014 May;12(5):2485-2514. PMC4052302, Figure 10

General overview of TLR4 signaling in humans. TLR4 is activated by LPS, which in turn triggers both MyD88-dependent and MyD88-independent TRIF-dependent pathways. Signaling through the MyD88-dependent pathway is responsible for early phase nuclear factor (NF)-κB and mitogen-activated protein kinase (MAPK) activation that facilitates the induction of pro-inflammatory cytokines. The TRIF-dependent pathway activates IRF3, which culminates in the induction of IFN-β- and IFN-inducible genes. This pathway also helps in secondary NF-κB and MAPK activation that reinforces the defense response.

Text mining of the figure suggests these Homo sapiens genes: TLR4, TRAF6, TAB2, IRF3, TANK, TRAF3, MAL, MYD88, IRAK4
